Reaction: 1,2-Diacyl-sn-glycerol(18:2(9Z,12Z)/20:5(5Z,8Z,11Z,14Z,17Z)) + Phosphatidylcholine(18:0/18:3(6Z,9Z,12Z)) = 1-18:0-2-lysophosphatidylcholine + Triacylglycerol (18:2(9Z,12Z)/20:5(5Z,8Z,11Z,14Z,17Z)/18:3(6Z,9Z,12Z))
Not balanced or not checked.
Compounds:
- 1,2-Diacyl-sn-glycerol(18:2(9Z,12Z)/20:5(5Z,8Z,11Z,14Z,17Z)) (MNXM1091559; biggM:12dgr182n6205n3)
- Phosphatidylcholine(18:0/18:3(6Z,9Z,12Z)) (MNXM1093754; biggM:pc180183n6)
- 1-18:0-2-lysophosphatidylcholine (MNXM1091651; biggM:1agpc180)
- Triacylglycerol (18:2(9Z,12Z)/20:5(5Z,8Z,11Z,14Z,17Z)/18:3(6Z,9Z,12Z)) (MNXM1094224; biggM:tag182n6205n3183n6)

The same reaction in each source database:
- BiGG: 1-18:0-2-lysophosphatidylcholine + Triacylglycerol (18:2(9Z,12Z)/20:5(5Z,8Z,11Z,14Z,17Z)/18:3(6Z,9Z,12Z)) = Phosphatidylcholine(18:0/18:3(6Z,9Z,12Z)) + 1,2-Diacyl-sn-glycerol(18:2(9Z,12Z)/20:5(5Z,8Z,11Z,14Z,17Z))

Names: Phospholipid: diacylglycerol acyltransferase (18:2(9Z,12Z)/20:5(5Z,8Z,11Z,14Z,17Z)/18:3(6Z,9Z,12Z))

Source identifiers: BiGG PLDAGAT_LNA_EPA_GLNA_PC_4_c
MetaNetX MNXR161535
